MNXR120134: reaction in the MetaNetX namespace

Reaction: 4-(4-hydroxyphenyl)-2-oxobutanoate (MNXM147813) + an alpha amino acid (MNXM735841) = L-Homotyrosine (MNXM59438) + a 2-oxo acid
Not balanced or not checked.
Compounds:
- 4-(4-hydroxyphenyl)-2-oxobutanoate (MNXM147813; metacycM:CPD-17728), C10H9O4, charge -1, SMILES O=C([O-])C(=O)CCC1=CC=C(O)C=C1
- an alpha amino acid (MNXM735841; metacycM:Alpha-Amino-Acids), C2H4NO2*, charge 0, SMILES [*]C([NH3+])C(=O)[O-]
- L-Homotyrosine (MNXM59438; chebi:81871), C10H13NO3, charge 0, SMILES N[C@@H](CCC1=CC=C(O)C=C1)C(=O)O
- a 2-oxo acid (named as in the source reaction)
EC numbers: 2.6.1

The same reaction in each source database:
- MetaCyc RXN-16496: 4-(4-hydroxyphenyl)-2-oxobutanoate + an amino acid => L-homotyrosine + a 2-oxo acid
